A lipid-related gene of Danio rerio (LIPID MAPS Proteome Database).

GO function: kinase activity (IEA)
Domains: Protein kinase-like domain

The entry described above is etnk2, ethanolamine kinase 2 (Danio rerio).